F3 (coagulation factor III (thromboplastin, tissue factor))
Signalling relations curated in SPIKE. Organism: Homo sapiens.

- Member of: TF:F7 (complex)
- Interacts with: F7 (Y2H) [PMID 17145710]